EXOC3-AS1
Organism: Homo sapiens
Protein name: Uncharacterized protein EXOC3-AS1

Receptors in cell-cell communication lists:
TRAF2 (TNF receptor-associated factor 2): listed by LRdb, NicheNet v2, OmniPath ligrecextra; PMID 16189514, 25416956